Organism: Homo sapiens
Source: DisGeNet, disease

Members (5):
ABAT, ATXN7, CHRNB2, PMP22, TTPA

Category: Reflex, Deep Tendon, Absent